Reaction: gibberellin A12 + 3 Flavin + 4 H2O = 3 Reduced flavin + ent-kaur-16-en-19-oate + 3 O2
Not balanced or not checked.
Compounds:
- gibberellin A12 (MNXM496901; chebi:58627), C20H26O4, charge -2, SMILES C=C1C[C@]23C[C@H]1CC[C@H]2[C@]1(C)CCC[C@@](C)(C(=O)[O-])[C@H]1[C@@H]3C(=O)[O-]
- Flavin (MNXM729101; seedM:cpd11630), C12H9N4O2*, charge 0, SMILES [*]N1C2=CC(C)=C(C)C=C2N=C2C(=O)NC(=O)N=C21
- H2O (WATER; mnx:WATER), H2O, charge 0, SMILES [H]O[H]
- Reduced flavin (MNXM728242; seedM:cpd21035), C12H11N4O2*, charge 0, SMILES [*]N1C2=CC(C)=C(C)C=C2NC2C(=O)NC(=O)N=C21
- ent-kaur-16-en-19-oate (MNXM728350; chebi:57297), C20H29O2, charge -1, SMILES C=C1C[C@@]23CC[C@H]4[C@@](C)(CCC[C@@]4(C)C(=O)[O-])[C@@H]2CC[C@@H]1C3
- O2 (MNXM735438; chebi:15379), O2, charge 0, SMILES O=O

The same reaction in each source database:
- ModelSEED: 3 O2 + Kaurenic acid + 3 Reduced flavin = 4 H2O + 4 H+ + Gibberellin A12 + 3 Flavin

Names: ent-kaurenoic acid monooxygenase
EC numbers: 1.14.14.107 (ent-kaurenoic acid monooxygenase)
Source identifiers: ModelSEED rxn47102
MetaNetX MNXR187269
